A logical model


Species
- histone_complex_nucleus: symbol csa1; levels 0-1
- histone_complex_nucleus: symbol csa2; levels 0-1
- CRB3:PALS1:PATJ complex_complex: symbol csa7; levels 0-1
- ASIC1 trimer:H+:STOML3_complex: symbol csa4; levels 0-1
- ATP1A:ATP1B:FXYDs_complex: symbol csa10; levels 0-1
- E-PALS1_complex: symbol csa3; levels 0-1
- P-TEFb_complex: symbol csa8; levels 0-1
- H3C1: symbol sa1; levels 0-1; fixed
- H4C1: symbol sa2; levels 0-1; fixed
- H3C15: symbol sa3; levels 0-1; fixed
- H4C9: symbol sa5; levels 0-1; fixed
- H2A: symbol sa6; levels 0-1; fixed; InterPro IPR002119
- H2BC21: symbol sa7; levels 0-1; fixed
- H4-16: symbol sa8; levels 0-1; fixed
- H4C14: symbol sa9; levels 0-1; fixed
- CDK9: symbol sa10; levels 0-1; fixed
- CCNT1: symbol sa11; levels 0-1; fixed
- BRD4: symbol sa12; levels 0-1
- E_nucleus: symbol sa13; levels 0-1; fixed
- TBP: symbol sa17; levels 0-1
- BRD2: symbol sa20; levels 0-1
- E_cell: symbol sa22; levels 0-1; fixed
- STOML3: symbol sa24; levels 0-1; fixed
- ASIC1: symbol sa25; levels 0-1
- H+_ion: symbol sa26; levels 0-1; fixed
- PATJ: symbol sa28; levels 0-1
- CRB3: symbol sa29; levels 0-1
- MPP5: symbol sa30; levels 0-1
- K+_ion: symbol sa66; levels 0-1
- Na+_ion: symbol sa67; levels 0-1
- Activity of sodium channels_phenotype: symbol sa73; levels 0-1
- Maintenance of tight junction_phenotype: symbol sa74; levels 0-1
- RNA Polymerase II-dependent Transcription _phenotype: symbol sa77; levels 0-1
- Chromatin organization_phenotype: symbol sa78; levels 0-1
- JQ-1_simple_molecule: symbol sa79; levels 0-1; fixed; PubChem 46907787

Logical rules
- histone_complex_nucleus (csa1): level 1 if (sa12 = 1 or sa20 = 1) and csa2 = 1; otherwise 0
   inputs: histone_complex_nucleus (csa2) (activates), BRD4 (activates), BRD2 (activates)
- histone_complex_nucleus (csa2): level 1 if sa9 = 1 and sa8 = 1 and sa2 = 1 and sa3 = 1 and sa1 = 1 and sa5 = 1 and sa7 = 1 and sa6 = 1; otherwise 0
   inputs: H4C14 (activates), H4-16 (activates), H4C1 (activates), H3C15 (activates), H3C1 (activates), H4C9 (activates), H2BC21 (activates), H2A (activates)
- CRB3:PALS1:PATJ complex_complex: level 1 if sa30 = 1 and sa29 = 1 and sa28 = 1; otherwise 0
   inputs: MPP5 (activates), CRB3 (activates), PATJ (activates)
   PMID 20861307
- ASIC1 trimer:H+:STOML3_complex: level 1 if sa25 = 1 and sa24 = 1 and sa22 = 0; otherwise 0
   inputs: ASIC1 (activates), STOML3 (activates), E_cell (inhibits)
   PMID 21524776
- ATP1A:ATP1B:FXYDs_complex: level 1 if sa22 = 0; otherwise 0
   inputs: E_cell (inhibits)
   PMID 21524776
- E-PALS1_complex: level 1 if sa30 = 1 and sa22 = 1; otherwise 0
   inputs: MPP5 (activates), E_cell (activates)
   PMID 20861307
- P-TEFb_complex: level 1 if sa10 = 1 and sa12 = 1 or sa11 = 1 and sa12 = 1; otherwise 0
   inputs: CDK9 (activates), BRD4 (activates), CCNT1 (activates)
- BRD4: level 1 if sa12 = 1 and sa13 = 0; otherwise 0
   inputs: BRD4 (activates), E_nucleus (inhibits)
- TBP: level 1 if sa17 = 1 and sa20 = 1; otherwise 0
   inputs: TBP (activates), BRD2 (activates)
- BRD2: level 1 if sa20 = 1 and sa79 = 0 and sa13 = 0; otherwise 0
   inputs: BRD2 (activates), JQ-1_simple_molecule (inhibits), E_nucleus (inhibits)
- ASIC1: level 1 if sa26 = 1; otherwise 0
   inputs: H+_ion (activates)
   PMID 21524776
- K+_ion: level 1 if csa10 = 1; otherwise 0
   inputs: ATP1A:ATP1B:FXYDs_complex (activates)
   PMID 21524776
- Na+_ion: level 1 if csa10 = 1; otherwise 0
   inputs: ATP1A:ATP1B:FXYDs_complex (activates)
   PMID 21524776
- Activity of sodium channels_phenotype: level 1 if csa10 = 1 or sa24 = 0 or csa4 = 1; otherwise 0
   inputs: ATP1A:ATP1B:FXYDs_complex (activates), STOML3 (inhibits), ASIC1 trimer:H+:STOML3_complex (activates)
   PMID 21524776, PMID 21524776, PMID 21524776
- Maintenance of tight junction_phenotype: level 1 if csa7 = 1 or csa3 = 1; otherwise 0
   inputs: CRB3:PALS1:PATJ complex_complex (activates), E-PALS1_complex (activates)
   PMID 20861307, PMID 20861307
- RNA Polymerase II-dependent Transcription _phenotype: level 1 if csa8 = 1; otherwise 0
   inputs: P-TEFb_complex (activates)
- Chromatin organization_phenotype: level 1 if csa1 = 1; otherwise 0
   inputs: histone_complex_nucleus (csa1) (activates)
   PMID 18406326

This is source (SBML model, repository sybila/biodivine-boolean-models).